Pathway: L-isoleucine biosynthesis
Organism: Burkholderia multivorans (strain ATCC 17616 / 249)

Class: Amino-acid biosynthesis

Sub-pathway: 2-oxobutanoate from L-threonine
Step 1 of 1: L-threonine dehydratase biosynthetic IlvA, gene ilvA (Bmul_0562), UniProt P53607, EC 4.3.1.19
  L-threonine = 2-oxobutanoate + NH4(+) [RHEA:22108]
  Cofactors: pyridoxal 5'-phosphate

Sub-pathway: L-isoleucine from 2-oxobutanoate
Step 2 of 4: Ketol-acid reductoisomerase (NADP(+)), gene ilvC (Bmul_1015), UniProt A9AJN1, EC 1.1.1.86
  (2R)-2,3-dihydroxy-3-methylbutanoate + NADP(+) = (2S)-2-acetolactate + NADPH + H(+) [RHEA:22068]
  (2R,3R)-2,3-dihydroxy-3-methylpentanoate + NADP(+) = (S)-2-ethyl-2-hydroxy-3-oxobutanoate + NADPH + H(+) [RHEA:13493]
  Cofactors: Mg(2+)
  Evidence for the pathway: by sequence model
